pkc-2, Protein PKC-2 (Caenorhabditis elegans)
=============================================

Lipid-related gene in the LIPID MAPS Proteome Database (LMP008327). Gene ID 181166. UniProt P90980, G8JY36.

Synonyms: CELE_E01H11.1
Catalytic Activity: ATP + a protein = ADP + a phosphoprotein.
Similarity: Belongs to the protein kinase superfamily. AGC Ser/Thr protein kinase family. PKC subfamily.
Similarity: Contains 1 C2 domain.
Similarity: Contains AGC-kinase C-terminal domain.
Similarity: Contains protein kinase domain.
GO function: ATP binding (IEA); calcium-dependent protein kinase C activity (IDA); protein kinase C activity (IDA); zinc ion binding (IEA)
GO process: intracellular signal transduction (IEA); peptidyl-serine phosphorylation (IDA); peptidyl-threonine phosphorylation (ISS)
GO component: cytosol (IDA); membrane (IDA); neuronal cell body (IDA); neuron projection (IDA)
Domains: AGC-kinase, C-terminal; C2 domain; Diacylglycerol/phorbol-ester binding; Protein kinase C, alpha/beta/gamma types; Protein kinase C-like, phorbol ester/diacylglycerol-binding domain; Protein kinase domain; Protein kinase, ATP binding site; Protein kinase, C-terminal; Protein kinase-like domain; Serine/threonine-protein kinase, active site; Serine/threonine/dual specificity protein kinase, catalytic domain